One subsystem of iECP_1309, a genome-scale metabolic model of Escherichia coli 536: 15 reactions and 14 genes.

- L-Leucine [periplasm] + Sodium [periplasm] ⇌ L-Leucine [cytosol] + Sodium [cytosol]. L-leucine transport in via sodium symport, encoded by ECP_0460.
- H+ [periplasm] + Octadecenoate (n-C18:1) [periplasm] → H+ [cytosol] + Octadecenoate (n-C18:1) [cytosol]. Octadecenoate transport via proton symport, encoded by ECP_2383.
- Glycine betaine [periplasm] + H+ [periplasm] ⇌ Glycine betaine [cytosol] + H+ [cytosol]. Glycine betaine transport via proton symport (periplasm), encoded by ECP_4354.
- H+ [periplasm] + Hexadecanoate (n-C16:0) [periplasm] → H+ [cytosol] + Hexadecanoate (n-C16:0) [cytosol]. Hexadecanoate transport via proton symport, encoded by ECP_2382.
- 1-deoxy-D-xylulose [extracellular space] ⇌ 1-deoxy-D-xylulose [periplasm]. 1-deoxy-d-xyluose transport, encoded by ECP_0270 or ECP_1402 or ECP_2258.
- Chitobiose [periplasm] + Phosphoenolpyruvate [cytosol] → Chitobiose-6-phosphate [cytosol] + Pyruvate [cytosol]. Chitobiose transport via PTS, encoded by ECP_1682 and ECP_1684 and ECP_1683 and ECP_2439 and ECP_2440. Closed in the default model.
- N Ribosylnicotinamide [periplasm] → N Ribosylnicotinamide [cytosol]. Nicotinamide riboside transport, encoded by ECP_0762.
- H+ [periplasm] + Octadecanoate (n-C18:0) [periplasm] → H+ [cytosol] + Octadecanoate (n-C18:0) [cytosol]. Octadecanoate transport via proton symport, encoded by ECP_2383.
- L-gulonate [extracellular space] ⇌ L-gulonate [periplasm]. L-gulonate transport, encoded by ECP_0270 or ECP_1402 or ECP_2258.
- H+ [periplasm] + Tetradecanoate (n-C14:0) [periplasm] → H+ [cytosol] + Tetradecanoate (n-C14:0) [cytosol]. Tetradecanoate transport via proton symport, encoded by ECP_2384.
- Dodecanoate (n-C12:0) [periplasm] + H+ [periplasm] → Dodecanoate (n-C12:0) [cytosol] + H+ [cytosol]. Dodecanoate transport via proton symport, encoded by ECP_2384.
- H+ [periplasm] + Myo-Inositol [periplasm] → H+ [cytosol] + Myo-Inositol [cytosol]. Myo-inositol transport, no gene assigned.
- H+ [extracellular space] + Myo-Inositol [extracellular space] ⇌ H+ [cytosol] + Myo-Inositol [cytosol]. Inositol transport in via proton symport, no gene assigned.
- Tricarballylate [extracellular space] → Tricarballylate [periplasm]. Tricarballylate transport into periplasm, no gene assigned.
- 4-Hydroxy-L-threonine [extracellular space] ⇌ 4-Hydroxy-L-threonine [periplasm]. 4-hydroxy-L-threonine transport, encoded by ECP_0270 or ECP_1402 or ECP_2258.

Genes: ECP_0460, ECP_2383, ECP_4354, ECP_2382, ECP_0270, ECP_1402, ECP_2258, ECP_1682, ECP_1684, ECP_1683, ECP_2439, ECP_2440, ECP_0762, ECP_2384

Subsystem: Transport